Phenylalanine metabolism in Ogataea polymorpha
Subsystem of hanpo-GEM, a genome-scale metabolic model of Ogataea polymorpha. It holds 19 reactions and 19 genes.

- 3-aminopropanal + H2O + NAD => beta-alanine + 2 H+ + NADH in the cytoplasm. aldehyde dehydrogenase (3-aminopropanal, NAD) (EC 1.2.1.3), encoded by Hanpo2_16764 or Hanpo2_50694 or Hanpo2_92047 or Hanpo2_92307 or Hanpo2_94101 or Hanpo2_98060 or OLD_rhto_RHTO0S_21e01882g. PMID 12586697.
- acetaldehyde + H2O + NAD => acetate + H+ + NADH in the cytoplasm. acetaldehyde dehydrogenase (EC 1.2.1.3), encoded by Hanpo2_16609 or Hanpo2_16656 or Hanpo2_16764 or Hanpo2_50694 or Hanpo2_92047 or Hanpo2_92307 or Hanpo2_94101 or Hanpo2_98060 or OLD_rhto_RHTO0S_21e01882g.
- 2-oxoadipic acid + L-glutamate <=> 2-oxoglutarate + L-2-aminoadipate in the cytoplasm. 2-aminoadipate transaminase (EC 2.6.1.39, 2.6.1.57, 2.6.1.7), encoded by Hanpo2_100208 or Hanpo2_15646 or Hanpo2_17449 or Hanpo2_81781 or Hanpo2_98096. PMID 10714900, 19342587.
- 2-oxoglutarate + L-aspartate <=> L-glutamate + oxaloacetate in the cytoplasm. aspartate transaminase (EC 2.6.1.1), encoded by Hanpo2_15884 or Hanpo2_96725. PMID 1859361.
- 3-(imidazol-4-yl)-2-oxopropyl dihydrogen phosphate + L-glutamate => 2-oxoglutarate + L-histidinol phosphate in the cytoplasm. histidinol-phosphate transaminase (EC 2.6.1.9), encoded by Hanpo2_102119.
- 2-oxoglutarate + erythro-4-hydroxy-L-glutamic acid => 4-hydroxy-2-oxoglutarate + L-glutamate in the cytoplasm. L-erythro-4-hydroxyglutamate:2-oxoglutarate aminotransferase (EC 2.6.1.1), encoded by Hanpo2_15884 or Hanpo2_96725.
- 2-oxoglutarate + L-phenylalanine <=> keto-phenylpyruvate + L-glutamate in the cytoplasm. phenylalanine transaminase (EC 2.6.1.39, 2.6.1.57), encoded by Hanpo2_17449 or Hanpo2_98096 or OLD_rhto_RHTO_01136. PMID 9491082, 9491083.
- H+ + keto-phenylpyruvate => CO2 + phenylacetaldehyde in the cytoplasm. phenylpyruvate decarboxylase (EC 4.1.1.43), encoded by Hanpo2_13455. PMID 12902239.
- H2O + NAD + phenylacetaldehyde => 2 H+ + NADH + phenylacetic acid in the cytoplasm. aldehyde dehydrogenase (phenylacetaldehyde, NAD) (EC 1.2.1.3), encoded by Hanpo2_16764 or Hanpo2_50694 or Hanpo2_92047 or Hanpo2_92307 or Hanpo2_94101. PMID 8801420.
- L-phenylalanine + pyruvate <=> keto-phenylpyruvate + L-alanine in the cytoplasm. phenylalanine transaminase (EC 2.6.1.57, 2.6.1.7), encoded by Hanpo2_17449. PMID 9491082, 9491083.
- keto-phenylpyruvate + L-tryptophan => indole-3-pyruvate + L-phenylalanine in the cytoplasm. tryptophan transaminase (EC 2.6.1.57, 2.6.1.7), encoded by Hanpo2_17449. PMID 9491082, 9491083.
- 3-(4-hydroxyphenyl)pyruvate + L-alanine <=> L-tyrosine + pyruvate in the cytoplasm. tyrosine transaminase (EC 2.6.1.57, 2.6.1.7), encoded by Hanpo2_17449. PMID 9491082, 9491083.
- 3-(4-hydroxyphenyl)pyruvate + L-glutamate <=> 2-oxoglutarate + L-tyrosine in the cytoplasm. tyrosine transaminase (EC 2.6.1.39, 2.6.1.57), encoded by Hanpo2_17449 or Hanpo2_98096 or OLD_rhto_RHTO_01136. PMID 9491082, 9491083.
- 2-oxoglutarate + L-tryptophan => indole-3-pyruvate + L-glutamate in the cytoplasm. tryptophan transaminase (EC 2.6.1.39, 2.6.1.57), encoded by Hanpo2_17449 or Hanpo2_98096 or OLD_rhto_RHTO_01136. PMID 9491082, 9491083.
- L-glutamate + oxaloacetate => 2-oxoglutarate + L-aspartate in the mitochondrion. aspartate transaminase (EC 2.6.1.1), encoded by Hanpo2_15884 or Hanpo2_96725. PMID 1482685.
- 2-oxoglutarate + erythro-4-hydroxy-L-glutamic acid => 4-hydroxy-2-oxoglutarate + L-glutamate in the mitochondrion. L-erythro-4-hydroxyglutamate:2-oxoglutarate aminotransferase (EC 2.6.1.1), encoded by Hanpo2_15884 or Hanpo2_96725.
- 2-oxoglutarate + L-aspartate <=> L-glutamate + oxaloacetate in the peroxisome. aspartate transaminase (EC 2.6.1.1), encoded by Hanpo2_15884 or Hanpo2_96725. PMID 9288922.
- 3-(4-hydroxyphenyl)pyruvate + L-glutamate => 2-oxoglutarate + L-tyrosine in the peroxisome. tyrosine transaminase (EC 2.6.1.1), encoded by Hanpo2_15884 or Hanpo2_96725.
- 2-oxoglutarate + erythro-4-hydroxy-L-glutamic acid => 4-hydroxy-2-oxoglutarate + L-glutamate in the peroxisome. L-erythro-4-hydroxyglutamate:2-oxoglutarate aminotransferase (EC 2.6.1.1), encoded by Hanpo2_15884 or Hanpo2_96725.

Genes: Hanpo2_100208, Hanpo2_15646, Hanpo2_17449, Hanpo2_81781, Hanpo2_98096, Hanpo2_16764, Hanpo2_50694, Hanpo2_92047, Hanpo2_92307, Hanpo2_94101, Hanpo2_98060, OLD_rhto_RHTO0S_21e01882g, Hanpo2_15884, Hanpo2_96725, Hanpo2_102119, OLD_rhto_RHTO_01136, Hanpo2_13455, Hanpo2_16609, Hanpo2_16656